Melanin-concentrating hormone
Organism: Homo sapiens
Source: UniProt family, family

Members (3):
PMCH, PMCHL1, PMCHL2